In the absence of co-stimulation, typically in a T lymphocyte that has not been exposed to antigen yet (naive T cell), GSK3B is constitutively active and phosphorylates NFAT2
The Role of GSK3β in T Lymphocytes in the Tumor Microenvironment. Anastasios Dimou, et al. Front Oncol. 2020;10:1221. PMC7396595, F2

(A) In the absence of co-stimulation, typically in a T lymphocyte that has not been exposed to antigen yet (naive T cell), GSK3β is constitutively active and phosphorylates NFAT2. Phosphorylated NFAT2 exits the nucleus and does not induce expression of target genes. Additionally, GSK3β phosphorylates CBLB, an inhibitor of TCR. Phosphorylated CBLB is protected from degradation. (B) In the presence of co-stimulation, typically when an APC presents a peptide to a CD4+ T cell, the second signal initiated by CD28 activates the PI3K/AKT pathway which phosphorylates and inactivates GSK3β. In these conditions, NFAT2 is not phosphorylated, enters the nucleus and induces transcription of genes like TBX21 and IL2 which promote T cell activation and proliferation. Also, CBLB is degraded in a de-phosphorylated state and no longer inhibits TCR. Finally, the GTPase GIMAP5 can independently inhibit GSK3β. (C) PD-L1 is phosphorylated by GSK3β and marked for degradation in the proteasome of cancer cells. (D) Summary of GSK3β inhibitor effects in the tumor immune microenvironment highlighting both immunogenic and immunosuppressive possibilities. Created with BioRender.

Candidate Homo sapiens genes, from OCR of the figure and alias matching: CBLB, GSK3B, CD80, CD86, TBX21, IL2, FOXP3, CTNNB1, IL10, CD28
Candidate Mus musculus genes, from OCR of the figure and alias matching: Cblb, Gsk3b, Cd80, Cd86, Tbx21, Il2, Foxp3, Ctnnb1, Il10, Cd28
